Pathway figure: Changes in AgrA in the quantitative proteome were blue-labeled and mapped to the KEGG pathway; (B) Quantification of AgrA changes in the malonylation-modified proteome was red-labeled and mapped to the KEGG pathway; (C) Sequence comparison of S
Paper: Identification of the malonylation modification in Staphylococcus aureus and insight into the regulators in biofilm formation. Xiaoyan Yu, et al. Front Microbiol. 2025;16(NA). PMC12404037, F6
Automatic matches of the figure's words to Homo sapiens gene names (unchecked): AIP, AURKAIP1, FOLH1, SH2B1, FOLH1B, BEST1, ABCD1, GJB2

Caption: (A) Changes in AgrA in the quantitative proteome were blue-labeled and mapped to the KEGG pathway; (B) Quantification of AgrA changes in the malonylation-modified proteome was red-labeled and mapped to the KEGG pathway; (C) Sequence comparison of S. aureus-A0A0E1VNV1 and B. cereus-A0A0J1KKV9. (Different colors indicate the degree of conservation of the locus, with dark blue representing conservation and light blue and white representing incomplete conservation. ‘*’ represents lysine malonylation sites)
